# TAS2R16
Organism: Homo sapiens
Identifier: Q9NYV7
Protein name: Taste receptor type 2 member 16

Regulation collected from pathway and interaction resources:
E2F4 (Transcription factor E2F4) regulates transcription of TAS2R16 [HTRIdb; PMID 17531812]

Intercellular roles and location: cell surface, extracellular, intracellular, plasma membrane, receptor, transmembrane